NAD(+) biosynthesis in Rhodococcus erythropolis (strain PR4 / NBRC 100887)

Class: Cofactor biosynthesis

Sub-pathway: NAD(+) from deamido-NAD(+) (ammonia route)
Step 1 of 1: NH(3)-dependent NAD(+) synthetase, gene nadE (RER_23440), UniProt C0ZXG7, EC 6.3.1.5
  deamido-NAD(+) + NH4(+) + ATP = AMP + diphosphate + NAD(+) + H(+) [RHEA:21188]
  Evidence for the pathway: by sequence model
